Organism: Corynebacterium melassecola

Sub-pathway: L-homoserine from L-aspartate
Step 2 of 3: Aspartate-semialdehyde dehydrogenase, gene asd, UniProt P0C1D9, EC 1.2.1.11
  L-aspartate 4-semialdehyde + phosphate + NADP(+) = 4-phospho-L-aspartate + NADPH + H(+) [RHEA:24284]
  Function: Catalyzes the NADPH-dependent formation of L-aspartate-semialdehyde (L-ASA) by the reductive dephosphorylation of L-aspartyl-4-phosphate.
  Evidence for the pathway: by sequence model

Pathway: L-methionine biosynthesis via de novo pathway (amino-acid biosynthesis) in Corynebacterium melassecola.
